# NCR2
Organism: Homo sapiens
Protein name: Natural cytotoxicity triggering receptor 2

Receptors in cell-cell communication lists:
- PRLR (Prolactin receptor): listed by NicheNet v2